A PBPK model for describing the time profiles of 14C-erythromycin after intravenous 14C-erythromycin administration in a healthy subject
Simultaneous Assessment of Hepatic Transport and Metabolism Pathways with a Single Probe Using Individualized PBPK Modeling of 14CO2 Production Rate Data. Yoko Franchetti, et al. J Pharmacol Exp Ther. 2019 Oct;371(1):151-161. PMC6750580, F2

Schematic representation of a PBPK model for describing the time profiles of 14C-erythromycin after intravenous 14C-erythromycin administration in a healthy subject. The PBPK model consisting of six organ compartments was built with pharmacokinetic parameters for 14C-erythromycin. The upper right panel shows the liver composed of two subcompartments (ES and LC) where nonlinear uptake and efflux transporters and linear enzymatic clearance were embedded. In the lower right panel, the metabolic by-product model is illustrated where the metabolite 14C-formate is converted to radiolabeled bicarbonate H14CO3− in the CYP3A4-mediated pathway and dissolved in the LC subcompartment. The series of conversion from 14C-formaldehyde to H14CO3− is assumed to be a rapid process and nonrate limiting. Then, 14CO2 is produced and exhaled in breath as a result of the first-order elimination of bicarbonate (with a constant kresp) from the LC subcompartment. IV, intravenous.
